MNXR106441: L-threo-3-methylaspartate carboxy-aminomethylmutase

Reaction: (2S,3S)-3-methyl-L-aspartate = L-glutamate
Mass and charge balanced.
Compounds:
- (2S,3S)-3-methyl-L-aspartate (MNXM1444; chebi:58724), C5H8NO4, charge -1, SMILES C[C@H](C(=O)[O-])[C@H]([NH3+])C(=O)[O-]
- L-glutamate (MNXM741173; chebi:29985), C5H8NO4, charge -1, SMILES [NH3+][C@@H](CCC(=O)[O-])C(=O)[O-]
EC numbers: 5.4.99.1 (methylaspartate mutase)

The same reaction in each source database:
- KEGG R00262 (L-threo-3-methylaspartate carboxy-aminomethylmutase): L-threo-3-Methylaspartate <=> L-Glutamate
- MetaCyc METHYLASPARTATE-MUTASE-RXN: (2S, 3S)-3-methylaspartate <=> L-glutamate
- Rhea 12857: (2S,3S)-3-methyl-L-aspartate = L-glutamate
- SABIO-RK 767: L-threo-3-Methylaspartate = L-Glutamate
- ModelSEED rxn00195 (L-threo-3-Methylaspartate carboxy-aminomethylmutase; L-threo-3-methylaspartate carboxy-aminomethylmutase; R00262; beta-methylaspartate-glutamate mutase; glutamate isomerase; glutamate mutase; glutamic acid isomerase; glutamic acid mutase; glutamic isomerase; glutamic mutase; methylaspartate mutase; methylaspartic acid mutase): L-threo-3-Methylaspartate = L-Glutamate
- VMH GLUM: L-glutamate => h + L-threo-3-Methylaspartate
